# ARHGAP33
Type: protein
Organism: Homo sapiens
Identifier: O14559
Protein name: Rho GTPase-activating protein 33

Curated causal relations that act on it:
1. FYN (Tyrosine-protein kinase Fyn) down-regulates ARHGAP33 by phosphorylation at Tyr406 (PLLTYQLyGKFSEAM).
  Evidence (PMID 16777849; Homo sapiens): Tcgap interacted with fyn and was phosphorylated by fyn, with tyr-406 in the gap domain as a major fyn-mediated phosphorylation site. Fyn suppressed the gap activity of wild-type tcgap